Organism: Burkholderia vietnamiensis (strain G4 / LMG 22486) (Burkholderia cepacia (strain R1808))

Member: Phosphomethylpyrimidine synthase, gene thiC (Bcep1808_1132), UniProt A4JCZ0, EC 4.1.99.17
  5-amino-1-(5-phospho-beta-D-ribosyl)imidazole + S-adenosyl-L-methionine = 4-amino-2-methyl-5-(phosphooxymethyl)pyrimidine + CO + 5'-deoxyadenosine + formate + L-methionine + 3 H(+) [RHEA:24840]
  Cofactors: [4Fe-4S] cluster
  Evidence for the pathway: by sequence model

Pathway: thiamine diphosphate biosynthesis (cofactor biosynthesis) in Burkholderia vietnamiensis (strain G4 / LMG 22486) (Burkholderia cepacia (strain R1808)).
